A drug

Properties:
* Formula: (C6H11O7)2. Zn
* Exact mass: 454.0301
* Mol weight: 455.67

Efficacy:
* Supplement (trace mineral)

Interactions:
* DDI search

This drug is Zinc gluconate (USP).
KEGG drug D02390

Classification:
* Anatomical Therapeutic Chemical (ATC) classification > A ALIMENTARY TRACT AND METABOLISM > A12 MINERAL SUPPLEMENTS > A12C OTHER MINERAL SUPPLEMENTS > A12CB Zinc > A12CB02 Zinc gluconate

Comment:
* ATC code: A12CB02

Cross-references:
* CAS: 4468-02-4
* PubChem: 7849449
* ChEBI: 29708
* LigandBox: D02390
* J-GLOBAL: J209.087B
